C1GALT1: pathway-derived functional interactions
Reactome functional interaction network. Organism: Homo sapiens.

C1GALT1 acts on [catalysis] MUC1, MUC12, MUC13, MUC15, MUC16, MUC17, MUC19, MUC2, MUC20, MUC21, MUC3A, MUC3B, MUC4, MUC5AC, MUC5B, MUC6, MUC7, MUCL1.
C1GALT1 is acted on by [expression control] HNF4A.
C1GALT1 is functionally linked, without direction, to [same complex] C1GALT1C1.